# hsa-miR-4649-5p

Organism: Homo sapiens
Source: miRTarBase
Content: experimentally tested microRNA to target interactions; genes are those of the organism named

Repressed targets with strong evidence (1):
- PIP5K1C (phosphatidylinositol-4-phosphate 5-kinase type 1 gamma): Luciferase reporter assay, Western blotting, qRT-PCR; PMID 37803350

Weak evidence from HITS-CLIP, PMID 19536157 (1):
HP1BP3

Weak evidence from HITS-CLIP, PMID 23313552 (15):
CHRFAM7A, HERPUD2, CCNB1, NLRP9, LYZ, CHST6, ZYG11A, C5AR2, ZNF101, RPS19, DNA2, ALDH1B1, PPIL6, RBM23, FAM234B

Weak evidence from HITS-CLIP, PMID 23706177 (8):
- TMCO1 (transmembrane and coiled-coil domains 1)
- NF2 (NF2, moesin-ezrin-radixin like (MERLIN) tumor suppressor)
- TRMO (tRNA methyltransferase O)
- LIX1L (limb and CNS expressed 1 like)
- MDM2 (MDM2 proto-oncogene)
- PRXL2C (peroxiredoxin like 2C)
- CPM (carboxypeptidase M)
- RBM28 (RNA binding motif protein 28)

Weak evidence from HITS-CLIP, PMID 23824327 (16):
- ALG14 (ALG14 UDP-N-acetylglucosaminyltransferase subunit)
- ALG9 (ALG9 alpha-1,2-mannosyltransferase)
- ANKFY1 (ankyrin repeat and FYVE domain containing 1)
- ATAT1 (alpha tubulin acetyltransferase 1)
- BMP3 (bone morphogenetic protein 3)
- DEFB105A (defensin beta 105A)
- DEFB105B (defensin beta 105B)
- LIN9 (lin-9 DREAM MuvB core complex component)
- NUP42 (nucleoporin 42)
- OLFML2A (olfactomedin like 2A)
- PXMP4 (peroxisomal membrane protein 4)
- RNF115 (ring finger protein 115)
- SF3A1 (splicing factor 3a subunit 1)
- SLC16A4 (solute carrier family 16 member 4)
- ZDHHC5 (zDHHC palmitoyltransferase 5)
- ZNF460 (zinc finger protein 460)

Weak evidence from HITS-CLIP, PMID 24906430 (2):
- LANCL3 (LanC like family member 3)
- ZNF543 (zinc finger protein 543)

Weak evidence from HITS-CLIP, PMID 27418678 (2):
PLXNA3, UBC

Weak evidence from PAR-CLIP, PMID 20371350 (3):
- CDC50B (cell division cycle 50 P4-ATPase accessory subunit B)
- ZNF264 (zinc finger protein 264)
- ZNF282 (zinc finger protein 282)

Weak evidence from PAR-CLIP, PMID 21572407 (16):
APOC3, C3, FUT9, GUF1, IFNAR2, MRPS10, ORC1, PAICS, PIGR, PLEKHA3, POLR3K, QTRT2, SRP54, TBCCD1, TIMM8A, ZNF43

Weak evidence from PAR-CLIP, PMID 23592263 (8):
AP4E1, MRPS27, PAX2, PDE4A, RNPS1, SLC36A1, THY1, ZBTB7A

Weak evidence from PAR-CLIP, PMID 26701625 (11):
ATG9A BCL9L CALM3 IFITM3 MCM5 NFIC RHOB RPL13A SNX11 STK35 ZNF835

Weak evidence from PAR-CLIP, PMID 27292025 (20):
- MTHFD1 (methylenetetrahydrofolate dehydrogenase, cyclohydrolase and formyltetrahydrofolate synthetase 1)
- B3GALNT2 (beta-1,3-N-acetylgalactosaminyltransferase 2)
- C6orf141 (chromosome 6 open reading frame 141)
- MRM3 (mitochondrial rRNA methyltransferase 3)
- ARL10 (ARF like GTPase 10)
- KIF5B (kinesin family member 5B)
- TSPEAR-AS2 (TSPEAR antisense RNA 2)
- SPC24 (SPC24 component of NDC80 kinetochore complex)
- PDF (peptide deformylase, mitochondrial)
- PCBD2 (pterin-4 alpha-carbinolamine dehydratase 2)
- MTURN (maturin, neural progenitor differentiation regulator homolog)
- CBARP (CACN subunit beta associated regulatory protein)
- NME1-NME2 (NME1-NME2 readthrough)
- RASSF9 (Ras association domain family member 9)
- GLB1L3 (galactosidase beta 1 like 3)
- IFT54 (intraflagellar transport 54)
- ZNF850 (zinc finger protein 850)
- KCNN3 (potassium calcium-activated channel subfamily N member 3)
- MIDN (midnolin)
- ORC6 (origin recognition complex subunit 6)
